A KEGG reference pathway (all organisms)

## Orthologs on the map
* heat shock 70kDa protein 1/6/8 (HSPA1_6_8, K03283): human HSPA1A, HSPA1B, HSPA1L, HSPA2, HSPA6, HSPA8; budding yeast SSA1, SSA3, SSB1, SSA4, SSA2, SSB2
* SNW domain-containing protein 1 (SNW1, SKIIP, K06063): human SNW1; budding yeast PRP45
* peptidyl-prolyl isomerase E (cyclophilin E) (PPIE, K09564) [EC 5.2.1.8]: human PPIE
* peptidyl-prolyl isomerase H (cyclophilin H) (PPIH, CYPH, K09567) [EC 5.2.1.8]: human PPIH
* pre-mRNA-processing factor 19 (PRPF19, PRP19, K10599) [EC 2.3.2.27]: human PRPF19; budding yeast PRP19
* small nuclear ribonucleoprotein B and B' (SNRPB, SMB, K11086): human SNRPB; budding yeast SMB1
* small nuclear ribonucleoprotein D1 (SNRPD1, SMD1, K11087): human SNRPD1; budding yeast SMD1
* small nuclear ribonucleoprotein D3 (SNRPD3, SMD3, K11088): human SNRPD3; budding yeast SMD3
* U1 small nuclear ribonucleoprotein A (SNRPA, K11091): human SNRPA
* U2 small nuclear ribonucleoprotein A' (SNRPA1, K11092): human SNRPA1; budding yeast LEA1
* U1 small nuclear ribonucleoprotein 70kDa (SNRP70, K11093): human SNRNP70; budding yeast SNP1
* U2 small nuclear ribonucleoprotein B'' (SNRPB2, K11094): human SNRPB2
* U1 small nuclear ribonucleoprotein C (SNRPC, K11095): human SNRPC; budding yeast YHC1
* small nuclear ribonucleoprotein D2 (SNRPD2, SMD2, K11096): human SNRPD2; budding yeast SMD2
* small nuclear ribonucleoprotein E (SNRPE, SME, K11097): human SNRPE; budding yeast SME1
* small nuclear ribonucleoprotein F (SNRPF, SMF, K11098): human SNRPF; budding yeast SMX3
* small nuclear ribonucleoprotein G (SNRPG, SMG, K11099): human SNRPG; budding yeast SMX2
* U4/U6.U5 tri-snRNP-associated protein 1 (SART1, HAF, K11984): human SART1; budding yeast SNU66
* U6 snRNA-associated Sm-like protein LSm2 (LSM2, K12621): human LSM2; budding yeast LSM2
* U6 snRNA-associated Sm-like protein LSm3 (LSM3, K12622): human LSM3; budding yeast LSM3
* U6 snRNA-associated Sm-like protein LSm4 (LSM4, K12623): human LSM4; budding yeast LSM4
* U6 snRNA-associated Sm-like protein LSm5 (LSM5, K12624): human LSM5; budding yeast LSM5
* U6 snRNA-associated Sm-like protein LSm6 (LSM6, K12625): human LSM6; budding yeast LSM6
* U6 snRNA-associated Sm-like protein LSm7 (LSM7, K12626): human LSM7; budding yeast LSM7
* U6 snRNA-associated Sm-like protein LSm8 (LSM8, K12627): human LSM8; budding yeast LSM8
* U4/U6 small nuclear ribonucleoprotein PRP4 (PRPF4, PRP4, K12662): human PRPF4; budding yeast PRP4
* peptidyl-prolyl cis-trans isomerase-like 1 (PPIL1, K12733) [EC 5.2.1.8]: human PPIL1
* heterogeneous nuclear ribonucleoprotein A1/A3 (HNRNPA1_3, K12741): human HNRNPA1L2, HNRNPA3, HNRNPA1, HNRNPA1L3
* ATP-dependent RNA helicase DDX46/PRP5 (DDX46, PRP5, K12811) [EC 5.6.2.7]: human DDX46; budding yeast PRP5
* ATP-dependent RNA helicase UAP56/SUB2 (DDX39B, UAP56, K12812) [EC 5.6.2.7]: human DDX39B; budding yeast SUB2
* pre-mRNA-splicing factor ATP-dependent RNA helicase DHX16 (DHX16, K12813) [EC 5.6.2.6]: human DHX16
* pre-mRNA-splicing factor ATP-dependent RNA helicase-like protein PRP2 (PRP2, K12814) [EC 5.6.2.6]: budding yeast PRP2
* pre-mRNA-splicing factor ATP-dependent RNA helicase DHX38/PRP16 (DHX38, PRP16, K12815) [EC 5.6.2.6]: human DHX38; budding yeast PRP16
* pre-mRNA-processing factor 17 (CDC40, PRP17, K12816): human CDC40; budding yeast CDC40
* pre-mRNA-splicing factor 18 (PRPF18, PRP18, K12817): human PRPF18; budding yeast PRP18
* ATP-dependent RNA helicase DHX8/PRP22 (DHX8, PRP22, K12818) [EC 5.6.2.6]: human DHX8; budding yeast PRP22
* pre-mRNA-processing factor SLU7 (SLU7, K12819): human SLU7; budding yeast SLU7
* pre-mRNA-splicing factor ATP-dependent RNA helicase DHX15/PRP43 (DHX15, PRP43, K12820) [EC 5.6.2.6]: human DHX15; budding yeast PRP43
* pre-mRNA-processing factor 40 (PRPF40, PRP40, K12821): human PRPF40B, PRPF40A; budding yeast PRP40
* RNA-binding protein 25 (RBM25, S164, K12822): human RBM25
* ATP-dependent RNA helicase DDX5/DBP2 (DDX5, DBP2, K12823) [EC 5.6.2.7]: human DDX5; budding yeast DBP2
* transcription elongation regulator 1 (TCERG1, CA150, K12824): human TCERG1
* splicing factor 3A subunit 1 (SF3A1, SAP114, K12825): human SF3A1; budding yeast PRP21
* splicing factor 3A subunit 2 (SF3A2, SAP62, K12826): human SF3A2; budding yeast PRP11
* splicing factor 3A subunit 3 (SF3A3, SAP61, K12827): human SF3A3; budding yeast PRP9
* splicing factor 3B subunit 1 (SF3B1, SAP155, K12828): human SF3B1; budding yeast HSH155
* splicing factor 3B subunit 2 (SF3B2, SAP145, K12829): human SF3B2; budding yeast CUS1
* splicing factor 3B subunit 3 (SF3B3, SAP130, K12830): human SF3B3; budding yeast RSE1
* splicing factor 3B subunit 4 (SF3B4, SAP49, K12831): human SF3B4; budding yeast HSH49
* splicing factor 3B subunit 5 (SF3B5, SF3B10, K12832): human SF3B5; budding yeast YSF3
* pre-mRNA branch site protein p14 (SF3B14, K12833): human SF3B6
* PHD finger-like domain-containing protein 5A (PHF5A, K12834): human PHF5A; budding yeast RDS3
* ATP-dependent RNA helicase DDX42 (DDX42, SF3B125, K12835) [EC 5.6.2.7]: human DDX42
* splicing factor U2AF 35 kDa subunit (U2AF1, K12836): human U2AF1L5, U2AF1L4, U2AF1
* splicing factor U2AF 65 kDa subunit (U2AF2, K12837): human U2AF2; budding yeast MUD2
* poly(U)-binding-splicing factor PUF60 (PUF60, K12838): human PUF60
* survival of motor neuron-related-splicing factor 30 (SMNDC1, SPF30, K12839): human SMNDC1
* splicing factor 45 (RBM17, SPF45, K12840): human RBM17
* calcium homeostasis endoplasmic reticulum protein (CHERP, K12841): human CHERP
* U2-associated protein SR140 (SR140, K12842): human U2SURP
* U4/U6 small nuclear ribonucleoprotein PRP3 (PRPF3, PRP3, K12843): human PRPF3; budding yeast PRP3
* U4/U6 small nuclear ribonucleoprotein PRP31 (PRPF31, K12844): human PRPF31; budding yeast PRP31
* U4/U6 small nuclear ribonucleoprotein SNU13 (SNU13, NHP2L, K12845): human SNU13; budding yeast SNU13
* U4/U6.U5 tri-snRNP-associated protein 3 (SNRNP27, K12846): human SNRNP27
* U4/U6.U5 tri-snRNP-associated protein 2 (USP39, SAD1, K12847): human USP39; budding yeast SAD1
* U4/U6.U5 tri-snRNP component SNU23 (SNU23, K12848): human ZMAT2; budding yeast SNU23
* pre-mRNA-splicing factor 38A (PRPF38A, K12849): human PRPF38A
* pre-mRNA-splicing factor 38B (PRPF38B, K12850): human PRPF38B
* pre-mRNA-splicing factor 38 (PRP38, K12851): budding yeast PRP38
* 116 kDa U5 small nuclear ribonucleoprotein component (EFTUD2, K12852): human EFTUD2
* 114 kDa U5 small nuclear ribonucleoprotein component (SNU114, K12853): budding yeast SNU114
* pre-mRNA-splicing helicase BRR2 (SNRNP200, BRR2, K12854) [EC 5.6.2.6]: human SNRNP200; budding yeast BRR2
* pre-mRNA-processing factor 6 (PRPF6, PRP6, K12855): human PRPF6; budding yeast PRP6
* pre-mRNA-processing factor 8 (PRPF8, PRP8, K12856): human PRPF8; budding yeast PRP8
* Prp8 binding protein (SNRNP40, PRP8BP, K12857): human SNRNP40
* ATP-dependent RNA helicase DDX23/PRP28 (DDX23, PRP28, K12858) [EC 5.6.2.7]: human DDX23; budding yeast PRP28
* U5 snRNP protein, DIM1 family (TXNL4A, DIB1, K12859): human TXNL4A; budding yeast DIB1
* pre-mRNA-splicing factor CDC5/CEF1 (CDC5L, CDC5, K12860): human CDC5L; budding yeast CEF1
* pre-mRNA-splicing factor SPF27 (BCAS2, K12861): human BCAS2
* pleiotropic regulator 1 (PLRG1, PRL1, K12862): human PLRG1; budding yeast PRP46
* protein CWC15 (CWC15, K12863): human CWC15; budding yeast CWC15
* beta-catenin-like protein 1 (CTNNBL1, K12864): human CTNNBL1
* polyglutamine-binding protein 1 (PQBP1, NPW38, K12865): human PQBP1
* WW domain-binding protein 11 (WBP11, NPWBP, K12866): human WBP11
* pre-mRNA-splicing factor SYF1 (SYF1, XAB2, K12867): human XAB2; budding yeast SYF1
* pre-mRNA-splicing factor SYF2 (SYF2, K12868): human SYF2; budding yeast SYF2
* crooked neck (CRN, CRNKL1, K12869): human CRNKL1; budding yeast CLF1
* pre-mRNA-splicing factor ISY1 (ISY1, K12870): human ISY1-RAB43, ISY1; budding yeast ISY1
* coiled-coil domain-containing protein 12 (CCDC12, K12871): human CCDC12
* pre-mRNA-splicing factor RBM22/SLT11 (RBM22, SLT11, K12872): human RBM22; budding yeast ECM2
* bud site selection protein 31 (BUD31, G10, K12873): human BUD31; budding yeast BUD31
* intron-binding protein aquarius (AQR, K12874): human AQR
* apoptotic chromatin condensation inducer in the nucleus (ACIN1, ACINUS, K12875): human ACIN1
* RNA-binding protein 8A (RBM8A, Y14, K12876): human 101060541, RBM8A
* protein mago nashi (MAGOH, K12877): human MAGOH, MAGOHB
* THO complex subunit 1 (THOC1, K12878): human THOC1
* THO complex subunit 2 (THOC2, K12879): human THOC2; budding yeast THO2
* THO complex subunit 3 (THOC3, K12880): human THOC3; budding yeast TEX1
* THO complex subunit 4 (THOC4, ALYREF, K12881): human ALYREF; budding yeast YRA1
* nuclear cap-binding protein subunit 1 (NCBP1, CBP80, K12882): human NCBP1; budding yeast STO1
* nuclear cap-binding protein subunit 2 (NCBP2, CBP20, K12883): human NCBP2, NCBP2L; budding yeast CBC2
* heterogeneous nuclear ribonucleoprotein C1/C2 (HNRNPC, K12884): human HNRNPCL4, HNRNPC, HNRNPCL1, HNRNPCL2, HNRNPCL3
* heterogeneous nuclear ribonucleoprotein G (RBMX, HNRNPG, K12885): human RBMXL3, RBMXL2, RBMX, RBMXL1
* heterogeneous nuclear ribonucleoprotein K (HNRNPK, K12886): human HNRNPK
* heterogeneous nuclear ribonucleoprotein M (HNRNPM, K12887): human HNRNPM
* heterogeneous nuclear ribonucleoprotein U (HNRNPU, K12888): human HNRNPU
* poly(rC)-binding protein 1 (PCBP1, K12889): human PCBP1
* serine/arginine-rich splicing factor 1 (SRSF1, SFRS1, K12890): human SRSF1, SRSF9
* serine/arginine-rich splicing factor 2/8 (SRSF2_8, SFRS2A_B, K12891): human SRSF8, SRSF2
* serine/arginine-rich splicing factor 3 (SRSF3, SFRS3, K12892): human SRSF3
* serine/arginine-rich splicing factor 4/5/6 (SRSF4_5_6, SFRS4_5_6, K12893): human SRSF4, SRSF5, SRSF6
* serine/arginine-rich splicing factor 7 (SRSF7, SFRS7, K12896): human SRSF7
* transformer-2 protein (TRA2, K12897): human TRA2A, TRA2B
* serine/arginine-rich splicing factor 10 (SRSF10, FUSIP1, K12900): human 100996657, SRSF10
* ATP-dependent RNA helicase (EIF4A3, FAL1, K13025) [EC 5.6.2.7]: human EIF4A3; budding yeast FAL1
* splicing factor 1 (SF1, K13095): human SF1; budding yeast MSL5
* RNA-binding protein FUS (TLS, FUS, K13098): human FUS
* G patch domain and KOW motifs-containing protein (GPKOW, K13101): human GPKOW
* pre-mRNA-splicing factor CWC26 (BUD13, CWC26, K13106): human BUD13; budding yeast BUD13
* RNA-binding motif protein, X-linked 2 (RBMX2, IST3, K13107): human RBMX2; budding yeast IST3
* smad nuclear-interacting protein 1 (SNIP1, K13108): human SNIP1; budding yeast PML1
* THO complex subunit 5 (THOC5, K13174): human THOC5
* THO complex subunit 6 (THOC6, K13175): human THOC6
* THO complex subunit 7 (THOC7, K13176): human THOC7
* U1 spliceosomal RNA (U1snRNA, K14276): human RNVU1-8, RNVU1-4, RNVU1-14, RNVU1-15, RNVU1-20, RNVU1-17, RNVU1-3, RNVU1-1, RNVU1-6, RNVU1-19, 124903120, 124904122, 124904613, RNVU1-28, RNVU1-31, RNVU1-27, RNVU1-26, RNVU1-30, 124904631, 124904634, 124905321, 124905573, 124905574, 124905809, RNVU1-18, RNVU1-7, RNU1-3, RNU1-2, RNU1-1, RNU1-4, RNVU1-2A
* U2 spliceosomal RNA (U2snRNA, K14277): human RNU2-63P, 124900915, 124901219, 124904135, 124904136, 124904137, 124904138, 124904139, 124904140, 124904141, 124904142, 124904143, 124904144, 124904145, 124904146, 124904147, 124904651, 124905062, 124907963, 124907964, 124907965, RNU2-2, RNU2-1
* U4 spliceosomal RNA (U4snRNA, K14278): human 124900516, 124901224, 124901863, RNU4-2, RNU4-1; budding yeast SNR14
* U5 spliceosomal RNA (U5snRNA, K14279): human RNU5F-1, RNU5E-1, RNU5D-1, RNU5A-1, RNU5B-1; budding yeast SNR7-L
* U6 spliceosomal RNA (U6snRNA, K14280): human RNU6-9, RNU6-7, RNU6-8, RNU6-2, 124900488, 124900632, 124900883, 124900884, 124900885, 124900887, 124901516, 124901518, 124902331, 124902333, 124902335, 124902818, 124903091, 124903275, 124903414, 124904107, 124904108, 124904109, 124904694, 124904697, 124904706, 124904727, 124904986, 124905168, 124905169, 124905264, 124905313, 124905326, 124905327, 124905334, 124905519, 124906338, 124907960, 124907961, 124908124, RNU6-1; budding yeast SNR6
* protein CASC3 (CASC3, MLN51, K14323): human CASC3
* retinitis pigmentosa 9 protein (RP9, PAP-1, K19604): human RP9
* serine/arginine-rich splicing factor 9 (SRSF9, SFRS9, K21123): human SRSF9
* pre-mRNA-splicing factor CWC25 (CWC25, K28450): human CWC25; budding yeast CWC25
* pre-mRNA-splicing factor SPP2 (SPP2, K28512): budding yeast SPP2
* splicing factor YJU2 (YJU2, K28527): human YJU2; budding yeast YJU2

The pathway described above: Spliceosome
KEGG reference pathway map03040
Class: Genetic Information Processing > Transcription

After transcription, eukaryotic mRNA precursors contain protein-coding exons and noncoding introns. In the following splicing, introns are excised and exons are joined by a macromolecular complex, the spliceosome. The standard spliceosome is made up of five small nuclear ribonucleoproteins (snRNPs), U1, U2, U4, U5, and U6 snRNPs, and several spliceosome-associated proteins (SAPs). Spliceosomes are not a simple stable complex, but a dynamic family of particles that assemble on the mRNA precursor and help fold it into a conformation that allows transesterification to proceed. Various spliceosome forms (e.g. A-, B- and C-complexes) have been identified.

## Network elements (human)
* Sm core assembly and 3 end processing of pre U1 snRNA (N01963)
* pre U1 snRNP import and U1 snRNP formation (N01964)
* Spliceosome assembly (E and A complex formation) (N01968)
* U4/U6-U5 snRNP fomation (N01969)
* Spliceosome assembly (B complex formation) (N01970)
* spliceosome activation (N01971)
* Spliceosome catalysis (branching) (N01972)
* Spliceosome catalysis (exon ligation) (N01993)
* Spliceosome disassembly (N01994)
* mRNA export to the cytoplasm (N01995)

## Cross-references
* GO: 0005681
* PDB: 5O9Z 5Z56 6FF7 8I0W

## References
* Wahl MC et al. The spliceosome: design principles of a dynamic RNP machine. Cell 136:701-18 (2009) doi:10.1016/j.cell.2009.02.009
* Morris DP and Greenleaf AL. The splicing factor, Prp40, binds the phosphorylated carboxyl-terminal domain of RNA polymerase II. J Biol Chem 275:39935-43 (2000) doi:10.1074/jbc.M004118200
* Chen YI et al. Proteomic analysis of in vivo-assembled pre-mRNA splicing complexes expands the catalog of participating factors. Nucleic Acids Res 35:3928-44 (2007) doi:10.1093/nar/gkm347
* Ritchie DB et al. Spliceosome structure: piece by piece. Biochim Biophys Acta 1789:624-33 (2009) doi:10.1016/j.bbagrm.2009.08.010
* Bertram K et al. Cryo-EM Structure of a Pre-catalytic Human Spliceosome Primed for Activation. Cell 170:701-713.e11 (2017) doi:10.1016/j.cell.2017.07.011
* Zhang X et al. Structure of the human activated spliceosome in three conformational states. Cell Res 28:307-322 (2018) doi:10.1038/cr.2018.14
* Haselbach D et al. Structure and Conformational Dynamics of the Human Spliceosomal B(act) Complex. Cell 172:454-464.e11 (2018) doi:10.1016/j.cell.2018.01.010
* Zhan X et al. Molecular basis for the activation of human spliceosome. Nat Commun 15:6348 (2024) doi:10.1038/s41467-024-50785-0
* PubMed ids linked to this entry: 10978320, 17537823, 19239890, 19733268, 28781166, 29360106, 29361316, 39068178
